Automatic matches of the figure's words to Homo sapiens gene names (unchecked): TUBE1, HIF1A, VEGFA

Caption: A dual negative regulation model of HIF-1α/VEGF-A pathway by miR-199a. Under hypoxia conditions, HIF-1α accumulation in ESCs leads to increased VEGF-A production, which promotes the proliferation, migration, invasion and tube formation of endothelial cells. However, when miR-199a was transfected into ESCs, it could down-regulate its target genes, including HIF-1α and VEGF-A, thereby suppressing the positive signaling and attenuating the angiogenic potential of ESCs.
Paper: MiR-199a inhibits the angiogenic potential of endometrial stromal cells under hypoxia by targeting HIF-1α/VEGF pathway. Lan Dai, et al. Int J Clin Exp Pathol. 2015;8(5):4735-4744. PMC4503035, Figure 5
Pathway figure: A dual negative regulation model of HIF-1A/VEGF-A pathway by miR-199a
